A biochemical reaction

[Equation]
2,3-Bis-(O-phytanyl)-sn-glycerol 1-phosphate + 8 NAD+ <=> 2,3-Bis-(O-geranylgeranyl)-sn-glycerol 1-phosphate + 8 NADH + 8 H+

[Compounds]
- NAD+ (C00003, C21H28N7O14P2)
- NADH (C00004, C21H29N7O14P2)
- H+ (C00080, H)
- 2,3-Bis-(O-geranylgeranyl)-sn-glycerol 1-phosphate (C04638, C43H73O6P)
- 2,3-Bis-(O-phytanyl)-sn-glycerol 1-phosphate (C20518, C43H89O6P)

[Substrate-product pairs]
- NAD+ / NADH (RC00001)
- 2,3-Bis-(O-geranylgeranyl)-sn-glycerol 1-phosphate / 2,3-Bis-(O-phytanyl)-sn-glycerol 1-phosphate (RC03134)

[Pathways]
- Glycerophospholipid metabolism (map00564)
- Biosynthesis of secondary metabolites (map01110)

The reaction described above: 2,3-bis-(O-phytanyl)-sn-glycerol 1-phosphate:NAD+ oxidoreductase
KEGG reaction R10325

[Enzymes]
- 2,3-bis-O-geranylgeranyl-sn-glycerol 1-phosphate reductase [NAD(P)H] (EC 1.3.1.101)

[Orthologs]
- digeranylgeranylglycerophospholipid reductase (GGR, K17830)
